A drug

## Properties
Formula: C12H18N2O3S
Exact mass: 270.1038
Mol weight: 270.35

## Efficacy
Antidiabetic, Hypoglycemic, Sulfonylurea receptor agonist

## Diseases
Non-insulin-dependent diabetes mellitus, type II

## Targets
ABCC8(SUR1)/KCNJ11(KIR6.2)

## Pathways of the targets
ABC transporters (hsa02010)
Insulin secretion (hsa04911)
Type II diabetes mellitus (hsa04930)

## Class
Antidiabetic agent
DG01508  Sulfonylurea receptor agonist
DG01734  Sulfonylurea
DG02044  Hypoglycemic agent
DG01734  Sulfonylurea

The drug described above: Tolbutamide (JAN/USP/INN)
KEGG drug D00380
Also called: Orinase (TN)

## Classification
Anatomical Therapeutic Chemical (ATC) classification > A ALIMENTARY TRACT AND METABOLISM > A10 DRUGS USED IN DIABETES > A10B BLOOD GLUCOSE LOWERING DRUGS, EXCL. INSULINS > A10BB Sulfonylureas > A10BB03 Tolbutamide
Anatomical Therapeutic Chemical (ATC) classification > V VARIOUS > V04 DIAGNOSTIC AGENTS > V04C OTHER DIAGNOSTIC AGENTS > V04CA Tests for diabetes > V04CA01 Tolbutamide
USP drug classification > Blood Glucose Regulators > Antidiabetic Agents > Sulfonylureas > Tolbutamide
Drug groups > Antidiabetic agent > DG01508  Sulfonylurea receptor agonist > DG01734  Sulfonylurea > DG00115  Tolbutamide
Drug groups > Antidiabetic agent > DG02044  Hypoglycemic agent > DG01734  Sulfonylurea > DG00115  Tolbutamide
Target-based classification of drugs > Transporters > ABC transporters > ABCC subfamily > ABCC8(SUR1)/KCNJ11(KIR6.2)

## Comment
Sulfonylurea
Same as: C07148
ATC code: A10BB03 V04CA01
Chemical structure group: DG00115

## Cross-references
CAS: 64-77-7
PubChem: 7847446
ChEBI: 27999
LigandBox: D00380
NIKKAJI: J1.406K
